Dianteisopentadecanoylphosphatidylglycerophosphate (cpd15720) in ModelSEED biochemistry

formula C36H70O13P2, charge -2, mass 772.0

Formed in:
- Glycerol-3-phosphate + CDP-1,2-dianteisopentadecanoylglycerol <=> CMP + Dianteisopentadecanoylphosphatidylglycerophosphate (rxn10263, EC 2.7.8.5)
Consumed in:
- H2O + Dianteisopentadecanoylphosphatidylglycerophosphate <=> Phosphate + H+ + Dianteisopentadecanoylphosphatidylglycerol (rxn10269, EC 3.1.3.27)